A KEGG ortholog group

## Pathways
- Ribosome biogenesis in eukaryotes (map03008)

## Diseases
- Alopecia neurologic defects and endocrinopathy syndrome (H00621)

## Functional classification
- KEGG Orthology (KO) > Brite Hierarchies > Protein families: genetic information processing > Ribosome biogenesis
- Ribosome biogenesis > Eukaryotic type > Pre-60S particles > Other pre-60S particles

Name of this ortholog: nucleolar protein 4
KEGG ortholog K14573
Symbol: NOP4, RBM28

## Genes in model organisms
- Homo sapiens (human): RBM28
- Mus musculus (house mouse): Rbm28
- Drosophila melanogaster (fruit fly): CG4806
- Caenorhabditis elegans (nematode): rbm-28
- Saccharomyces cerevisiae (budding yeast): NOP4
- Arabidopsis thaliana (thale cress): AT2G21440
- Rattus norvegicus (rat): Rbm28
- Danio rerio (zebrafish): rbm28
- Schizosaccharomyces pombe (fission yeast): nop4
- Oryza sativa japonica (Japanese rice): 4334461, 4334625

## Cross-references
- COG: COG0724

## References
- Sun C and Woolford JL Jr. The yeast nucleolar protein Nop4p contains four RNA recognition motifs necessary for ribosome biogenesis. J Biol Chem 272:25345-52 (1997) PMID:9312154
- Damianov A et al. Human RBM28 protein is a specific nucleolar component of the spliceosomal snRNPs. Biol Chem 387:1455-60 (2006) doi:10.1515/BC.2006.182
